Stim1 (MGI:MGI:107476)
Organism: Mus musculus
Type: Gene Ontology causal activity model

Annotated activities:
- Stim1 acts causally upstream of or within monoatomic cation transport (occurs in smooth muscle cell; occurs in cerebral artery) [mutant phenotype: PMID 17647013]
- Stim1 acts causally upstream of or within myotube differentiation [mutant phenotype: PMID 23206701]
- Stim1 acts causally upstream of or within store-operated calcium entry [genetic interaction: PMID 17343823]
- Stim1 has protein binding; input Orai1 [physical interaction: PMID 17343823]
- Stim1 has protein binding; input Stc2 [physical interaction: PMID 21746875]
Other statements:
- Stim1 (located in endoplasmic reticulum) [direct assay: PMID 31637311]